Organism: Mus musculus

Receptors in cell-cell communication lists:
Cnr1 (Cannabinoid receptor 1): listed by MEBOCOST; metabolite receptor
Cnr2 (Cannabinoid receptor 2): listed by MEBOCOST; metabolite receptor
Gpr55 (G protein-coupled receptor 55): listed by MEBOCOST; metabolite receptor

Ligand: MG(0:0/20:4(5Z,8Z,11Z,14Z)/0:0)